Possible Homo sapiens genes, matched automatically to the figure's text: SOX12, RNF168, TRIP12

Caption: Summary figure. Under normal physiological conditions, SOX12 does not exert transcriptional repression on TRIP12 and UBR5. High basal levels of TRIP12 and UBR5 maintain tonic deubiquitination activity, which suppresses RNF168 protein levels and keeps DNA damage repair pathways operating at baseline physiological levels. Upon DNA damage or cisplatin treatment, RNF168 stabilizes SOX12 protein through indirect regulation of its ubiquitination status. Elevated SOX12 protein levels repressed transcriptions of TRIP12 and UBR5. Reduced expression of these deubiquitinating enzymes alleviates the inhibitory effect on RNF168 degradation, leading to a surge in RNF168 protein abundance. This upregulation of RNF168 ultimately enhances cellular capacity for DNA damage repair under genotoxic stress
Paper: The mutual regulation of SOX12 and RNF168 modulates cisplatin resistance in esophageal squamous cell carcinoma cells by regulating DNA damage repair. Ning Wang, et al. Cell Biosci. 2026;16(NA). PMC12895629, F6
Pathway figure: Summary figure
